Operon: Mannose Uptake II (SMP0002193, PW002261)

Organism: Escherichia coli
Category: Protein

Reactions
1. RNA polymerase sigma 70 (rpoC, rpoB, rpoA, rpoD) => RNA polymerase sigma 70 (rpoC, rpoB, rpoA, rpoD) (the change is not specified)
2. RNA polymerase sigma 70 (rpoC, rpoB, rpoA, rpoD) => Promoter + RNA polymerase sigma 70 (rpoC, rpoB, rpoA, rpoD)
3. cAMP + 2 cAMP-activated global transcriptional regulator CRP (crp) => CRP-cAMP DNA-binding transcriptional dual regulator (crp)
4. N-acetylglucosamine repressor (nagC) + CRP-cAMP DNA-binding transcriptional dual regulator (crp) => CRP-cAMP DNA-binding transcriptional dual regulator II (nagC, crp)

Proteins
DNA-directed RNA polymerase subunit beta (rpoB, P0A8V2); DNA-directed RNA polymerase subunit beta' (rpoC, P0A8T7); cAMP-activated global transcriptional regulator CRP (crp, P0ACJ8); RNA polymerase, sigma 70 (sigma D) factor (rpoD, P00579); DNA-directed RNA polymerase subunit alpha (rpoA, P0A7Z4); N-acetylglucosamine repressor (nagC, P0AF20)

Metabolites
cAMP

Description
The mannose operon is a polycistronic operon consisting of manX,manY, and manZ. At high concentrations of CAP, a CRP-cAMP DNA-binding transcriptional dual regulator binds either to a weak CAP site upstream from manX in the region -180 to -100, or to a class II promoter where CAP and NagC bind simultaneously allowing for the activation of transcription. There are two binding sites for the NagC repressor upstream from manX, one at -79 position and one at the -13 position. Other methods of repression of transcription of the manXYZ operon include the binding of a unmodified Cra DNA-binding transcriptional dual regulator, or a Mlc DNA-binding transcriptional repressor which binds to NagC and the CAP site.